Text mining of the figure suggests these Homo sapiens genes: TRAF6, OSCAR, 100187907, CTSK, NFATC1, GCLC, CAT, NIT2, AIP, KEAP1
Text mining of the figure suggests these Mus musculus genes: Traf6, Oscar, Ctsk, Nfatc1, ba, Gclc, Cat, Nit2, alp, rh, Aip, sch, Keap1

Caption: RANKL-mediated osteoclast differentiation signaling pathway and 20 natural compounds.
Paper: Receptor activator of nuclear factor-κB ligand-mediated osteoclastogenesis signaling pathway and related therapeutic natural compounds. Zechao Qu, et al. Front Pharmacol. 2022;13:1043975. PMC9683337, F2
Pathway figure: Receptor activator of nuclear factorKB ligand-mediated osteoclastogenesis signaling pathway and related therapeutic natural compounds
